Subunit: ALDH1B1
Organism: Homo sapiens

Complexes listed under this subunit:
ALDH1B1 x2 [PDB; PDB:7mjc, PDB:7mjd, PDB:7rad]